Organism: Pseudomonas aeruginosa PAO1
Location: Cytoplasmic
General function: regulation of transcription, DNA-templated
Specific function: sequence-specific DNA binding, sequence-specific DNA binding transcription factor activity, DNA binding

Protein: probable transcriptional regulator (PA3830)